Caption: Major schematic pathway of anti-sarcopenic compounds. Quercetin reduces muscle atrophy and inflammation by inhibiting NF-κB, ERK, and p38, thereby suppressing the transcription of TNF-α, MCP-1, Atrogin-1, and MuRF1. It also helps maintain mitochondrial homeostasis by regulating AMPK, which subsequently activates PPARs. Rutin primarily alleviates inflammation through inhibition of the NF-κB pathway and promotes mitochondrial biogenesis via AMPK activation. Both rutin and genkwanin enhance glucose uptake and help prevent hyperglycemia. Kaempferol glycosides mainly modulate the PI3K/Ras pathway, thereby promoting glycogen synthesis. Some kaempferol glycosides, along with isoschaftoside, naringin, and puerarin, effectively preserve mitochondrial homeostasis or enhance mitochondrial biogenesis. Additionally, isoschaftoside and naringin exhibit anti-inflammatory effects (blue arrow indicates decrease in inflammation and muscle atrophy)
Paper: Natural Flavonoids for the Prevention of Sarcopenia: Therapeutic Potential and Mechanisms. Ye Eun Yoon, et al. Int J Mol Sci. 2025 Aug;26(15). PMC12347122, F2
Pathway figure: Major schematic pathway of anti-sarcopenic compounds
